Pard3 (par-3 family cell polarity regulator)
Rattus norvegicus, PhosphoSitePlus regulatory sites

Protein type: Adaptor/scaffold; Motility/polarity/chemotaxis
UniProt: Q9Z340

Modified sites with a known effect (7):
- S144 phosphorylation: PLHVRRSsDPALTGL | function: molecular association, regulation | protein binding: 14-3-3 zeta (induced) | PMID 33093242
- S827 phosphorylation: REGFGRQsMSEKRTK | function: molecular association, regulation | process: cytoskeletal reorganization | protein binding: PKCZ (disrupted) | note: cell polarity | PMID 12390250
- T833 phosphorylation: QSMSEKRtKQFSNAS | function: protein degradation; molecular association, regulation | process: cell motility, altered; cytoskeletal reorganization | protein binding: PARD6A (disrupted); PKCI (disrupted); PKCA (disrupted) | PMID 18267089; 28319357
- S852 phosphorylation: VKTRKSKsMDLGIAD | function: intracellular localization | process: cytoskeletal reorganization | note: regulation of PAR3 oligomerization, regulation of tight junction formations and morphological changes in epithelial cell layer | PMID 33093242
- S889 phosphorylation: LGLKKSSsLESLQTA | function: molecular association, regulation; intracellular localization | process: cytoskeletal reorganization | protein binding: 14-3-3 zeta (induced) | note: regulation of PAR3 oligomerization, regulation of tight junction formations and morphological changes in epithelial cell layer | PMID 33093242
- S1116 phosphorylation: ALNARPQsPREGHLM | function: molecular association, regulation; intracellular localization | process: cytoskeletal reorganization | protein binding: KIF3A (disrupted) | note: S1116-p inhibits transport of Par3 toward the distal part of axon and regulates polarity. | PMID 23946386
- Y1127 phosphorylation: GHLMDTLyAQVKKPR | function: molecular association, regulation | protein binding: CSK (induced) | PMID 35793621
